Organism: Homo sapiens
Source: TRRUST v2
Content: regulatory links found by sentence-based text mining and checked by hand

Repressed targets (4):
- MYC (MYC proto-oncogene, bHLH transcription factor): PMID 12947005
- PRG2 (proteoglycan 2, pro eosinophil major basic protein): PMID 12202480
- GATA1 (GATA binding protein 1): PMID 12202480
- SPI1 (Spi-1 proto-oncogene): PMID 12202480

Targets, direction not stated (3):
- CTSG (cathepsin G): PMID 16019164
- LTF (lactotransferrin): PMID 12522000
- MMP2 (matrix metallopeptidase 2): PMID 19853299

Transcription factor: CEBPE (CCAAT enhancer binding protein epsilon)
